Automatic matches of the figure's words to Homo sapiens gene names (unchecked): RIPK3, ATG5, ATG7, LAP

Caption: The process of LC3-associated phagocytosis (LAP). LAP is the degradation of phagocytosed cellular corpses (e.g., apoptotic, necrotic, and necroptotic cells) and pathogens in phagosomes that utilize autophagic machinery. This process is dependent on some members of the classical autophagy pathway, including Beclin1, PI3KC3, ATG5, and ATG7, but not unc-51-like kinase 1 (ULK1). PtdSer is an eat-me signal exhibited by dying cells, and the receptors, including TLR, TIM4, and FcγR in phagocytes (e.g., macrophages and neutrophils) are required for recognizing PtdSer and recruiting LC3 to the phagosome to form a single-membrane structure. NADPH oxidase (e.g., NOX2) is one of the major sources of ROS that regulates LAP. PI3KC3, class III phosphatidylinositol 3-kinase; RIPK3, receptor-interacting serine-threonine kinase 3; NOX2, NADPH oxidase 2.
Paper: Eat-Me: Autophagy, Phagocytosis, and Reactive Oxygen Species Signaling. Philip J. Vernon, et al. Antioxid Redox Signal. 2013 Feb 20;18(6):677-691. PMC3632094, F8
Pathway figure: The process of LC3-associated phagocytosis (LAP)
